Organism: Homo sapiens
Source: CORUM
Purification: affinity chromatography technology; cosedimentation through density gradient; molecular sieving
Reference: PMID 11013263

Subunits (10):
- HDAC3 (histone deacetylase 3): Histone deacetylase 3
- NCOR1 (nuclear receptor corepressor 1): Nuclear receptor corepressor 1
- SF3A1 (splicing factor 3a subunit 1): Splicing factor 3A subunit 1
- SF3B3 (splicing factor 3b subunit 3): Splicing factor 3B subunit 3
- SMARCA4 (SWI/SNF related BAF chromatin remodeling complex subunit ATPase 4): Transcription activator BRG1
- SMARCB1 (SWI/SNF related BAF chromatin remodeling complex subunit B1): SWI/SNF-related matrix-associated actin-dependent regulator of chromatin subfamily B member 1
- SMARCC1 (SWI/SNF related BAF chromatin remodeling complex subunit C1): SWI/SNF complex subunit SMARCC1
- SMARCC2 (SWI/SNF related BAF chromatin remodeling complex subunit C2): SWI/SNF complex subunit SMARCC2
- SRCAP (Snf2 related CREBBP activator protein): Helicase SRCAP
- TRIM28 (tripartite motif containing 28): Transcription intermediary factor 1-beta

Complex: NCOR1 complex
Transcriptional silencing by many transcription factors is mediated by the nuclear receptor corepressor (N-CoR). The mechanism by which N-CoR represses basal transcription involves the direct or indirect recruitment of histone deacetylases (HDACs). Two multiprotein N-CoR complexes have been isolated, designated N-CoR-1 and N-CoR-2, which possess histone deacetylase activity that is mediated by distinct HDACs. Results suggest that N-CoR is found in distinct multiprotein complexes, which are involved in multiple pathways of transcriptional repression.
Functions: nucleus; DNA topological change; protein deacetylation; RNA biosynthetic process; negative regulation of DNA-templated transcription; chromosome organization
